Ortholog: microRNA 301
KEGG ortholog K17181
Symbol: MIR301

Functional classification
KEGG Orthology (KO) > Brite Hierarchies > Protein families: signaling and cellular processes > Exosome
KEGG Orthology (KO) > Brite Hierarchies > RNA family > Non-coding RNAs
Exosome > Exosomal RNA > Exosomal RNA of renal carcinoma cells
Non-coding RNAs > Other eukaryotic RNA > Micro RNA

Genes in model organisms
Homo sapiens (human): MIR301B, MIR301A
Mus musculus (house mouse): Mir301, Mir301b
Rattus norvegicus (rat): Mir301b, Mir301a
Danio rerio (zebrafish): mir301b, mir301c

References
Ma F et al. Upregulated microRNA-301a in breast cancer promotes tumor metastasis by targeting PTEN and activating Wnt/beta-catenin signaling. Gene 535:191-7 (2014) PMID:24315818
